MNXR167278: reaction in the MetaNetX namespace

Reaction: heptadecanoyl-CoA + 1-(9Z-octadecenoyl)-sn-glycero-3-phosphate = 1-(9Z)-octadecenoyl-2-heptadecanoyl-sn-glycero-3-phosphate + CoA
Mass and charge balanced.
Compounds:
- heptadecanoyl-CoA (MNXM1104779; chebi:74307), C38H64N7O17P3S, charge -4, SMILES CCCCCCCCCCCCCCCCC(=O)SCCNC(=O)CCNC(=O)[C@H](O)C(C)(C)COP(=O)([O-])OP(=O)([O-])OC[C@H]1O[C@@H](N2C=NC3=C2N=CN=C3N)[C@H](O)[C@@H]1OP(=O)([O-])[O-]
- 1-(9Z-octadecenoyl)-sn-glycero-3-phosphate (MNXM734215; chebi:74544), C21H39O7P, charge -2, SMILES CCCCCCCC/C=C\CCCCCCCC(=O)OC[C@@H](O)COP(=O)([O-])[O-]
- 1-(9Z)-octadecenoyl-2-heptadecanoyl-sn-glycero-3-phosphate (MNXM66664; chebi:74558), C38H71O8P, charge -2, SMILES CCCCCCCC/C=C\CCCCCCCC(=O)OC[C@H](COP(=O)([O-])[O-])OC(=O)CCCCCCCCCCCCCCCC
- CoA (MNXM727276; chebi:57287), C21H32N7O16P3S, charge -4, SMILES CC(C)(COP(=O)([O-])OP(=O)([O-])OC[C@H]1O[C@@H](N2C=NC3=C2N=CN=C3N)[C@H](O)[C@@H]1OP(=O)([O-])[O-])[C@@H](O)C(=O)NCCC(=O)NCCS

The same reaction in each source database:
- Rhea 37155: heptadecanoyl-CoA + 1-(9Z-octadecenoyl)-sn-glycero-3-phosphate = 1-(9Z)-octadecenoyl-2-heptadecanoyl-sn-glycero-3-phosphate + CoA
